2-heptyl-1-hydroxy-4(1H)-quinolinone (cpd39199) in ModelSEED biochemistry

formula C16H21NO2, charge 0; SMILES CCCCCCCc1cc(=O)c2ccccc2n1O; InChIKey ICTVCUOZYWNYHM-UHFFFAOYSA-N

MetaCyc CPD-23999; ChEBI 157768

Consumed in:
- S-Adenosyl-L-methionine + 2-heptyl-1-hydroxy-4(1H)-quinolinone <=> S-Adenosyl-homocysteine + H+ + 2-heptyl-1-methoxy-4(1H)-quinolinone (rxn55979)
- 2-heptyl-1-hydroxy-4(1H)-quinolinone <=> 2-Heptyl-4-hydroxyquinoline-N-oxide (rxn60507)